One subsystem of Curated model of A. baumannii AB0057 (BioModels MODEL2406250011), a genome-scale metabolic model of Acinetobacter baumannii AB0057: 14 reactions and 18 genes.

- 5-hydroxy-L-tryptophan + H+ => CO2 + serotonin(1+) in the cytoplasm. 5-Hydroxy-L-tryptophan decarboxy-lyase (EC 4.1.1.28), encoded by g.1744.peg.3361.
- 5-hydroxykynurenine + H+ => 5-Hydroxykynurenamine + CO2 in the cytoplasm. 5-Hydroxykynurenamine decarboxy-lyase (EC 4.1.1.28), encoded by g.1744.peg.3361.
- 2 Acetyl-CoA <=> Acetoacetyl-CoA + CoA in the cytoplasm. Acetyl-CoA C-acetyltransferase (EC 2.3.1.9), encoded by g.1744.peg.1806 or g.1744.peg.3389 or g.1744.peg.2707 or g.1744.peg.1802 or g.1744.peg.2850 or g.1744.peg.1159 or g.1744.peg.2707 or g.1744.peg.1802 or g.1744.peg.2850 or g.1744.peg.1495 or g.1744.peg.462 or g.1744.peg.3389.
- chorismate + L-glutamine => anthranilate + L-glutamate(1-) + H+ + pyruvate in the cytoplasm. Anthranilate synthase (EC 4.1.3.27), encoded by 480119.5.peg.2687 or 480119.5.peg.359.
- anthranilate + 5-Phospho-alpha-D-ribose 1-diphosphate => Diphosphate + N-(5-Phospho-D-ribosyl)anthranilate in the cytoplasm. Anthranilate phosphoribosyltransferase (EC 2.4.2.18), encoded by 480119.5.peg.2690.
- N-(5-Phospho-D-ribosyl)anthranilate <=> 1-(2-Carboxyphenylamino)-1-deoxy-D-ribulose 5-phosphate in the cytoplasm. Phosphoribosylanthranilate isomerase (EC 5.3.1.24), encoded by 480119.5.peg.3247.
- 1-(2-Carboxyphenylamino)-1-deoxy-D-ribulose 5-phosphate + H+ => C-(3-Indolyl)-glycerol 3-phosphate + CO2 + H2O in the cytoplasm. Indole-3-glycerol-phosphate synthase (EC 4.1.1.48), encoded by 480119.5.peg.2691.
- C-(3-Indolyl)-glycerol 3-phosphate + L-serine => Glyceraldehyde 3-phosphate + H2O + L-tryptophan in the cytoplasm. Tryptophan synthase (indoleglycerol phosphate) (EC 4.2.1.20), encoded by 480119.5.peg.3240 or 480119.5.peg.3246.
- H+ + L-tryptophan => CO2 + tryptaminium in the cytoplasm. L-Tryptophan decarboxy-lyase (EC 4.1.1.28), encoded by g.1744.peg.3361.
- C-(3-Indolyl)-glycerol 3-phosphate => Glyceraldehyde 3-phosphate + Indole in the cytoplasm. Tryptophan synthase (indoleglycerol phosphate) (EC 4.1.2.8, 4.2.1.20), encoded by 480119.5.peg.3240 or 480119.5.peg.3246.
- Indole + L-serine => H2O + L-tryptophan in the cytoplasm. Tryptophan synthase (indole) (EC 4.2.1.122, 4.2.1.20), encoded by 480119.5.peg.3240 or 480119.5.peg.3246.
- chorismate + Ammonium => anthranilate + H2O + H+ + pyruvate in the cytoplasm. Anthranilate synthase 2 (EC 4.1.3.27), encoded by 480119.5.peg.2687 or 480119.5.peg.359.
- N-formyl-L-kynurenine + H2O => L-kynurenine + Formate + H+ in the cytoplasm. N Formyl L kynurenine amidohydrolase (EC 3.5.1.9), encoded by g.1744.peg.1758.
- H2O + 3-hydroxy-L-kynurenine => 3-hydroxyanthranilate + L-alanine in the cytoplasm. 3 Hydroxy L kynurenine hydrolase (EC 3.7.1.3), encoded by g.1744.peg.1014.

Genes: g.1744.peg.3361, g.1744.peg.1806, g.1744.peg.3389, g.1744.peg.2707, g.1744.peg.1802, g.1744.peg.2850, g.1744.peg.1159, g.1744.peg.1495, g.1744.peg.462, 480119.5.peg.2690, 480119.5.peg.2687, 480119.5.peg.359, g.1744.peg.1758, g.1744.peg.1014, 480119.5.peg.2691, 480119.5.peg.3247, 480119.5.peg.3240, 480119.5.peg.3246

Subsystem: Tryptophan metabolism